# KdgR regulon

Organism: Bacillus subtilis subsp. subtilis str. 168
Source: RegPrecise 3
Regulator type: Transcription factor
Regulation mode: repressor
Size: 6 genes in 2 operons
Method: comparative genomics reconstruction; positions are relative to the first gene's start codon

Regulated operons:
- kduI-kduD. Sites: TTTGAAACCGATTTCAAA at -197 (score 6.1); TTTGAAACCGTTACCAAA at -66 (score 6.2). Genes: kduI (BSU22130): 4-deoxy-L-threo-5-hexosulose-uronate ketol-isomerase (EC 5.3.1.17); kduD (BSU22140): 2-deoxy-D-gluconate 3-dehydrogenase (EC 1.1.1.125).
- kdgR-kdgK-kdgA-kdgT. Sites: TTTGGTAACGGTTTCAAA at -173 (score 6.2); TTTGAAATCGGTTTCAAA at -42 (score 6.1). Genes: kdgR (BSU22120): Transcriptional regulator of pectin utilization, LacI family; kdgK (BSU22110): 2-dehydro-3-deoxygluconate kinase (EC 2.7.1.45); kdgA (BSU22100): 4-Hydroxy-2-oxoglutarate aldolase (EC 4.1.3.16) / 2-dehydro-3-deoxyphosphogluconate aldolase (EC 4.1.2.14); kdgT (BSU22090): 2-keto-3-deoxygluconate permease.

Biological process: Galacturonate utilization; Glucuronate utilization
Effector: 2-keto-3-deoxygluconate
Regulator family: LacI
Regulator locus tag: BSU22120
Regulog: KdgR - Bacillales
